Secondary metabolite biosynthesis in Penicillium crustosum (Blue mold fungus)

Class: Secondary metabolite biosynthesis

Member: Clavatol biosynthesis cluster protein B, gene claB, UniProt A0A481WNL0
  Function: Part of the cla gene cluster that produces clavatol and ortho-quinone methide (PubMed:30811183). The clavatol biosynthesis cluster cla and the terrestric acid cluster tra are both involved in the production of peniphenones and penilactones (PubMed:30811183). The non-reducing PKS claF is responsible for the formation of clavatol from successive condensations of 3 malonyl-CoA units, presumably with a simple acetyl-CoA starter unit, and 2 methylation steps (PubMed:30811183). The esterase claE probably collaborates with claF by catalyzing the hydrolysis of ACP-bound acyl intermediates to free the ACP from stalled intermediates (By similarity). The clavatol oxidase claD then converts clavatol to hydroxyclavatol (PubMed:30811183). Spontaneous dehydration of hydroxyclavatol leads to the accumulation of the highly active ortho-quinone methide (PubMed:30811183, PubMed:31860310). On the other hand, the PKS-NRPS hybrid traA is involved in the formation of crustosic acid, with the help of traB and traD (PubMed:30811183). The polyketide synthase module (PKS) of traA is responsible for the synthesis of the polyketide backbone via the condensation of an acetyl-CoA starter unit with 3 malonyl-CoA units (PubMed:30811183). The downstream nonribosomal peptide synthetase (NRPS) module then amidates the carboxyl end of the polyketide with L-malic acid (PubMed:30811183). Because traA lacks a designated enoylreductase (ER) domain, the required activity is provided the enoyl reductase traG (By similarity). Crustosic acid undergoes decarboxylation and isomerization to the terrestric acid, catalyzed by the 2-oxoglutarate-dependent dioxygenase traH (PubMed:30811183). Both acids are further converted to the 2 gamma-butyrolactones (R)-5-methyltetronic acid and (S)-5-carboxylmethyltetronic acid, with involvement of the cytochrome P450 monooxygenase claJ (PubMed:30811183). Spontaneous addition of the methide to these gamma-butyrolactones leads to peniphenone D and penilactone D, which undergo again stereospecific attacking by methide to give penilactones A and B (PubMed:30811183, PubMed:31860310). The function of claB has not been investigated yet (Probable).
  Evidence for the pathway: curator inference (PMID:30811183)
Member: Enoyl-CoA isomerase/hydratase claC, gene claC, UniProt A0A481WNM8, EC 4.2.1.-
  Function: Enoyl-CoA isomerase/hydratase; part of the cla gene cluster that produces clavatol and ortho-quinone methide (PubMed:30811183). The clavatol biosynthesis cluster cla and the terrestric acid cluster tra are both involved in the production of peniphenones and penilactones (PubMed:30811183). The non-reducing PKS claF is responsible for the formation of clavatol from successive condensations of 3 malonyl-CoA units, presumably with a simple acetyl-CoA starter unit, and 2 methylation steps (PubMed:30811183). The esterase claE probably collaborates with claF by catalyzing the hydrolysis of ACP-bound acyl intermediates to free the ACP from stalled intermediates (By similarity). The clavatol oxidase claD then converts clavatol to hydroxyclavatol (PubMed:30811183, PubMed:31860310). Spontaneous dehydration of hydroxyclavatol leads to the accumulation of the highly active ortho-quinone methide (PubMed:30811183). On the other hand, the PKS-NRPS hybrid traA is involved in the formation of crustosic acid, with the help of traB and traD (PubMed:30811183). The polyketide synthase module (PKS) of traA is responsible for the synthesis of the polyketide backbone via the condensation of an acetyl-CoA starter unit with 3 malonyl-CoA units (PubMed:30811183). The downstream nonribosomal peptide synthetase (NRPS) module then amidates the carboxyl end of the polyketide with L-malic acid (PubMed:30811183). Because traA lacks a designated enoylreductase (ER) domain, the required activity is provided the enoyl reductase traG (By similarity). Crustosic acid undergoes decarboxylation and isomerization to the terrestric acid, catalyzed by the 2-oxoglutarate-dependent dioxygenase traH (PubMed:30811183). Both acids are further converted to the 2 gamma-butyrolactones (R)-5-methyltetronic acid and (S)-5-carboxylmethyltetronic acid, with involvement of the cytochrome P450 monooxygenase claJ (PubMed:30811183). Spontaneous addition of the methide to these gamma-butyrolactones leads to peniphenone D and penilactone D, which undergo again stereospecific attacking by methide to give penilactones A and B (PubMed:30811183, PubMed:31860310). The function of the enoyl-CoA isomerase/hydratase claC has not been investigated yet (Probable).
  Evidence for the pathway: curator inference (PMID:30811183)
Member: Clavatol oxidase claD, gene claD, UniProt A0A481WNL2, EC 1.14.-.-
  clavatol + 2-oxoglutarate + O2 => hydroxyclavatol + succinate + CO2 [RHEA:70079] PMID:30811183
  Cofactors: Fe(2+)
  Function: 2-oxoglutarate-dependent dioxygenase; part of the cla gene cluster that produces clavatol and ortho-quinone methide (PubMed:30811183). The clavatol biosynthesis cluster cla and the terrestric acid cluster tra are both involved in the production of peniphenones and penilactones (PubMed:30811183). The non-reducing PKS claF is responsible for the formation of clavatol from successive condensations of 3 malonyl-CoA units, presumably with a simple acetyl-CoA starter unit, and 2 methylation steps (PubMed:30811183). The esterase claE probably collaborates with claF by catalyzing the hydrolysis of ACP-bound acyl intermediates to free the ACP from stalled intermediates (By similarity). The clavatol oxidase claD then converts clavatol to hydroxyclavatol (PubMed:30811183). Spontaneous dehydration of hydroxyclavatol leads to the accumulation of the highly active ortho-quinone methide (PubMed:30811183, PubMed:31860310). On the other hand, the PKS-NRPS hybrid traA is involved in the formation of crustosic acid, with the help of traB and traD (PubMed:30811183). The polyketide synthase module (PKS) of traA is responsible for the synthesis of the polyketide backbone via the condensation of an acetyl-CoA starter unit with 3 malonyl-CoA units (PubMed:30811183). The downstream nonribosomal peptide synthetase (NRPS) module then amidates the carboxyl end of the polyketide with L-malic acid (PubMed:30811183). Because traA lacks a designated enoylreductase (ER) domain, the required activity is provided the enoyl reductase traG (By similarity). Crustosic acid undergoes decarboxylation and isomerization to the terrestric acid, catalyzed by the 2-oxoglutarate-dependent dioxygenase traH (PubMed:30811183). Both acids are further converted to the 2 gamma-butyrolactones (R)-5-methyltetronic acid and (S)-5-carboxylmethyltetronic acid, with involvement of the cytochrome P450 monooxygenase claJ (PubMed:30811183). Spontaneous addition of the methide to these gamma-butyrolactones leads to peniphenone D and penilactone D, which undergo again stereospecific attacking by methide to give penilactones A and B (PubMed:30811183, PubMed:31860310).
  Evidence for the pathway: experimental (PMID:30811183)
Member: Esterase claE, gene claE, UniProt A0A481WP25, EC 3.1.2.-
  Function: Esterase; part of the cla gene cluster that produces clavatol and ortho-quinone methide (PubMed:30811183). The clavatol biosynthesis cluster cla and the terrestric acid cluster tra are both involved in the production of peniphenones and penilactones (PubMed:30811183). The non-reducing PKS claF is responsible for the formation of clavatol from successive condensations of 3 malonyl-CoA units, presumably with a simple acetyl-CoA starter unit, and 2 methylation steps (PubMed:30811183). The esterase claE probably collaborates with claF by catalyzing the hydrolysis of ACP-bound acyl intermediates to free the ACP from stalled intermediates (By similarity). The clavatol oxidase claD then converts clavatol to hydroxyclavatol (PubMed:30811183). Spontaneous dehydration of hydroxyclavatol leads to the accumulation of the highly active ortho-quinone methide (PubMed:30811183, PubMed:31860310). On the other hand, the PKS-NRPS hybrid traA is involved in the formation of crustosic acid, with the help of traB and traD (PubMed:30811183). The polyketide synthase module (PKS) of traA is responsible for the synthesis of the polyketide backbone via the condensation of an acetyl-CoA starter unit with 3 malonyl-CoA units (PubMed:30811183). The downstream nonribosomal peptide synthetase (NRPS) module then amidates the carboxyl end of the polyketide with L-malic acid (PubMed:30811183). Because traA lacks a designated enoylreductase (ER) domain, the required activity is provided the enoyl reductase traG (By similarity). Crustosic acid undergoes decarboxylation and isomerization to the terrestric acid, catalyzed by the 2-oxoglutarate-dependent dioxygenase traH (PubMed:30811183). Both acids are further converted to the 2 gamma-butyrolactones (R)-5-methyltetronic acid and (S)-5-carboxylmethyltetronic acid, with involvement of the cytochrome P450 monooxygenase claJ (PubMed:30811183). Spontaneous addition of the methide to these gamma-butyrolactones leads to peniphenone D and penilactone D, which undergo again stereospecific attacking by methide to give penilactones A and B (PubMed:30811183, PubMed:31860310).
  Evidence for the pathway: by similarity
Member: Clavatol synthase claF, gene claF, UniProt A0A481WQB6, EC 2.3.1.-
  3 malonyl-CoA + acetyl-CoA + AH2 + 2 S-adenosyl-L-methionine + H(+) => clavatol + A + 2 S-adenosyl-L-homocysteine + 3 CO2 + 4 CoA + H2O [RHEA:70075] PMID:30811183
  Cofactors: pantetheine 4'-phosphate
  Evidence for the pathway: experimental (PMID:30811183)
Member: Polyketide transferase claH, gene claH, UniProt A0A481WQ01, EC 2.3.-.-
  Function: Polyketide transferase; part of the cla gene cluster that produces clavatol and ortho-quinone methide (PubMed:30811183). The clavatol biosynthesis cluster cla and the terrestric acid cluster tra are both involved in the production of peniphenones and penilactones (PubMed:30811183). The non-reducing PKS claF is responsible for the formation of clavatol from successive condensations of 3 malonyl-CoA units, presumably with a simple acetyl-CoA starter unit, and 2 methylation steps (PubMed:30811183). The esterase claE probably collaborates with claF by catalyzing the hydrolysis of ACP-bound acyl intermediates to free the ACP from stalled intermediates (By similarity). The clavatol oxidase claD then converts clavatol to hydroxyclavatol (PubMed:30811183). Spontaneous dehydration of hydroxyclavatol leads to the accumulation of the highly active ortho-quinone methide (PubMed:30811183, PubMed:31860310). On the other hand, the PKS-NRPS hybrid traA is involved in the formation of crustosic acid, with the help of traB and traD (PubMed:30811183). The polyketide synthase module (PKS) of traA is responsible for the synthesis of the polyketide backbone via the condensation of an acetyl-CoA starter unit with 3 malonyl-CoA units (PubMed:30811183). The downstream nonribosomal peptide synthetase (NRPS) module then amidates the carboxyl end of the polyketide with L-malic acid (PubMed:30811183). Because traA lacks a designated enoylreductase (ER) domain, the required activity is provided the enoyl reductase traG (By similarity). Crustosic acid undergoes decarboxylation and isomerization to the terrestric acid, catalyzed by the 2-oxoglutarate-dependent dioxygenase traH (PubMed:30811183). Both acids are further converted to the 2 gamma-butyrolactones (R)-5-methyltetronic acid and (S)-5-carboxylmethyltetronic acid, with involvement of the cytochrome P450 monooxygenase claJ (PubMed:30811183). Spontaneous addition of the methide to these gamma-butyrolactones leads to peniphenone D and penilactone D, which undergo again stereospecific attacking by methide to give penilactones A and B (PubMed:30811183, PubMed:31860310). The function of the polyketide transferase claH has not been investigated yet (Probable).
  Evidence for the pathway: curator inference (PMID:30811183)
Member: Highly reducing polyketide synthase claI, gene claI, UniProt A0A481WR96, EC 2.3.1.-
  Cofactors: pantetheine 4'-phosphate
  Function: Highly reducing polyketide synthase; part of the cla gene cluster that produces clavatol and ortho-quinone methide (PubMed:30811183). The clavatol biosynthesis cluster cla and the terrestric acid cluster tra are both involved in the production of peniphenones and penilactones (PubMed:30811183). The non-reducing PKS claF is responsible for the formation of clavatol from successive condensations of 3 malonyl-CoA units, presumably with a simple acetyl-CoA starter unit, and 2 methylation steps (PubMed:30811183). The esterase claE probably collaborates with claF by catalyzing the hydrolysis of ACP-bound acyl intermediates to free the ACP from stalled intermediates (By similarity). The clavatol oxidase claD then converts clavatol to hydroxyclavatol (PubMed:30811183). Spontaneous dehydration of hydroxyclavatol leads to the accumulation of the highly active ortho-quinone methide (PubMed:30811183, PubMed:31860310). On the other hand, the PKS-NRPS hybrid traA is involved in the formation of crustosic acid, with the help of traB and traD (PubMed:30811183). The polyketide synthase module (PKS) of traA is responsible for the synthesis of the polyketide backbone via the condensation of an acetyl-CoA starter unit with 3 malonyl-CoA units (PubMed:30811183). The downstream nonribosomal peptide synthetase (NRPS) module then amidates the carboxyl end of the polyketide with L-malic acid (PubMed:30811183). Because traA lacks a designated enoylreductase (ER) domain, the required activity is provided the enoyl reductase traG (By similarity). Crustosic acid undergoes decarboxylation and isomerization to the terrestric acid, catalyzed by the 2-oxoglutarate-dependent dioxygenase traH (PubMed:30811183). Both acids are further converted to the 2 gamma-butyrolactones (R)-5-methyltetronic acid and (S)-5-carboxylmethyltetronic acid, with involvement of the cytochrome P450 monooxygenase claJ (PubMed:30811183). Spontaneous addition of the methide to these gamma-butyrolactones leads to peniphenone D and penilactone D, which undergo again stereospecific attacking by methide to give penilactones A and B (PubMed:30811183, PubMed:31860310). The function of the highly reducing polyketide synthase claI has not been investigated yet (Probable).
  Evidence for the pathway: curator inference (PMID:30811183)
Member: Cytochrome P450 monooxygenase claJ, gene claJ, UniProt A0A481WPJ6, EC 1.-.-.-
  Cofactors: heme
  Function: Cytochrome P450 monooxygenase; part of the cla gene cluster that produces clavatol and ortho-quinone methide (PubMed:30811183). The clavatol biosynthesis cluster cla and the terrestric acid cluster tra are both involved in the production of peniphenones and penilactones (PubMed:30811183). The non-reducing PKS claF is responsible for the formation of clavatol from successive condensations of 3 malonyl-CoA units, presumably with a simple acetyl-CoA starter unit, and 2 methylation steps (PubMed:30811183). The esterase claE probably collaborates with claF by catalyzing the hydrolysis of ACP-bound acyl intermediates to free the ACP from stalled intermediates (By similarity). The clavatol oxidase claD then converts clavatol to hydroxyclavatol (PubMed:30811183). Spontaneous dehydration of hydroxyclavatol leads to the accumulation of the highly active ortho-quinone methide (PubMed:30811183, PubMed:31860310). On the other hand, the PKS-NRPS hybrid traA is involved in the formation of crustosic acid, with the help of traB and traD (PubMed:30811183). The polyketide synthase module (PKS) of traA is responsible for the synthesis of the polyketide backbone via the condensation of an acetyl-CoA starter unit with 3 malonyl-CoA units (PubMed:30811183). The downstream nonribosomal peptide synthetase (NRPS) module then amidates the carboxyl end of the polyketide with L-malic acid (PubMed:30811183). Because traA lacks a designated enoylreductase (ER) domain, the required activity is provided the enoyl reductase traG (By similarity). Crustosic acid undergoes decarboxylation and isomerization to the terrestric acid, catalyzed by the 2-oxoglutarate-dependent dioxygenase traH (PubMed:30811183). Both acids are further converted to the 2 gamma-butyrolactones (R)-5-methyltetronic acid and (S)-5-carboxylmethyltetronic acid, with involvement of the cytochrome P450 monooxygenase claJ (PubMed:30811183). Spontaneous addition of the methide to these gamma-butyrolactones leads to peniphenone D and penilactone D, which undergo again stereospecific attacking by methide to give penilactones A and B (PubMed:30811183, PubMed:31860310).
  Evidence for the pathway: experimental (PMID:30811183)
Member: Hybrid PKS-NRPS synthetase traA, gene traA, UniProt A0A481WNP4, EC 2.3.1.-, 6.3.2.-
  Function: Hybrid PKS-NRPS synthetase; part of the tra gene cluster that produces terrestric acid (PubMed:30811183). The clavatol biosynthesis cluster cla and the terrestric acid cluster tra are both involved in the production of peniphenones and penilactones (PubMed:30811183). The non-reducing PKS claF is responsible for the formation of clavatol from successive condensations of 3 malonyl-CoA units, presumably with a simple acetyl-CoA starter unit, and 2 methylation steps (PubMed:30811183). The esterase claE probably collaborates with claF by catalyzing the hydrolysis of ACP-bound acyl intermediates to free the ACP from stalled intermediates (By similarity). The clavatol oxidase claD then converts clavatol to hydroxyclavatol (PubMed:30811183). Spontaneous dehydration of hydroxyclavatol leads to the accumulation of the highly active ortho-quinone methide (PubMed:30811183, PubMed:31860310). On the other hand, the PKS-NRPS hybrid traA is involved in the formation of crustosic acid, with the help of traB and traD (PubMed:30811183). The polyketide synthase module (PKS) of traA is responsible for the synthesis of the polyketide backbone via the condensation of an acetyl-CoA starter unit with 3 malonyl-CoA units (PubMed:30811183). The downstream nonribosomal peptide synthetase (NRPS) module then amidates the carboxyl end of the polyketide with L-malic acid (PubMed:30811183). Because traA lacks a designated enoylreductase (ER) domain, the required activity is provided the enoyl reductase traG (By similarity). Crustosic acid undergoes decarboxylation and isomerization to the terrestric acid, catalyzed by the 2-oxoglutarate-dependent dioxygenase traH (PubMed:30811183). Both acids are further converted to the 2 gamma-butyrolactones (R)-5-methyltetronic acid and (S)-5-carboxylmethyltetronic acid, with involvement of the cytochrome P450 monooxygenase claJ (PubMed:30811183). Spontaneous addition of the methide to these gamma-butyrolactones leads to peniphenone D and penilactone D, which undergo again stereospecific attacking by methide to give penilactones A and B (PubMed:30811183, PubMed:31860310).
  Evidence for the pathway: experimental (PMID:30811183)
Member: Cytochrome P450 monooxygenase traB, gene traB, UniProt A0A481WNM6, EC 1.-.-.-
  Cofactors: heme
  Location: Membrane; Single-pass membrane protein
  Function: Cytochrome P450 monooxygenase; part of the tra gene cluster that produces terrestric acid (PubMed:30811183). The clavatol biosynthesis cluster cla and the terrestric acid cluster tra are both involved in the production of peniphenones and penilactones (PubMed:30811183). The non-reducing PKS claF is responsible for the formation of clavatol from successive condensations of 3 malonyl-CoA units, presumably with a simple acetyl-CoA starter unit, and 2 methylation steps (PubMed:30811183). The esterase claE probably collaborates with claF by catalyzing the hydrolysis of ACP-bound acyl intermediates to free the ACP from stalled intermediates (By similarity). The clavatol oxidase claD then converts clavatol to hydroxyclavatol (PubMed:30811183). Spontaneous dehydration of hydroxyclavatol leads to the accumulation of the highly active ortho-quinone methide (PubMed:30811183, PubMed:31860310). On the other hand, the PKS-NRPS hybrid traA is involved in the formation of crustosic acid, with the help of traB and traD (PubMed:30811183). The polyketide synthase module (PKS) of traA is responsible for the synthesis of the polyketide backbone via the condensation of an acetyl-CoA starter unit with 3 malonyl-CoA units (PubMed:30811183). The downstream nonribosomal peptide synthetase (NRPS) module then amidates the carboxyl end of the polyketide with L-malic acid (PubMed:30811183). Because traA lacks a designated enoylreductase (ER) domain, the required activity is provided the enoyl reductase traG (By similarity). Crustosic acid undergoes decarboxylation and isomerization to the terrestric acid, catalyzed by the 2-oxoglutarate-dependent dioxygenase traH (PubMed:30811183). Both acids are further converted to the 2 gamma-butyrolactones (R)-5-methyltetronic acid and (S)-5-carboxylmethyltetronic acid, with involvement of the cytochrome P450 monooxygenase claJ (PubMed:30811183). Spontaneous addition of the methide to these gamma-butyrolactones leads to peniphenone D and penilactone D, which undergo again stereospecific attacking by methide to give penilactones A and B (PubMed:30811183, PubMed:31860310).
  Evidence for the pathway: experimental (PMID:30811183)
Member: Ribosyldihydronicotinamide dehydrogenase-like protein traD, gene traD, UniProt A0A481WNM5, EC 1.10.-.-
  Cofactors: FAD
  Function: Ribosyldihydronicotinamide dehydrogenase-like protein; part of the tra gene cluster that produces terrestric acid (PubMed:30811183). The clavatol biosynthesis cluster cla and the terrestric acid cluster tra are both involved in the production of peniphenones and penilactones (PubMed:30811183). The non-reducing PKS claF is responsible for the formation of clavatol from successive condensations of 3 malonyl-CoA units, presumably with a simple acetyl-CoA starter unit, and 2 methylation steps (PubMed:30811183). The esterase claE probably collaborates with claF by catalyzing the hydrolysis of ACP-bound acyl intermediates to free the ACP from stalled intermediates (By similarity). The clavatol oxidase claD then converts clavatol to hydroxyclavatol (PubMed:30811183). Spontaneous dehydration of hydroxyclavatol leads to the accumulation of the highly active ortho-quinone methide (PubMed:30811183, PubMed:31860310). On the other hand, the PKS-NRPS hybrid traA is involved in the formation of crustosic acid, with the help of traB and traD (PubMed:30811183). The polyketide synthase module (PKS) of traA is responsible for the synthesis of the polyketide backbone via the condensation of an acetyl-CoA starter unit with 3 malonyl-CoA units (PubMed:30811183). The downstream nonribosomal peptide synthetase (NRPS) module then amidates the carboxyl end of the polyketide with L-malic acid (PubMed:30811183). Because traA lacks a designated enoylreductase (ER) domain, the required activity is provided the enoyl reductase traG (By similarity). Crustosic acid undergoes decarboxylation and isomerization to the terrestric acid, catalyzed by the 2-oxoglutarate-dependent dioxygenase traH (PubMed:30811183). Both acids are further converted to the 2 gamma-butyrolactones (R)-5-methyltetronic acid and (S)-5-carboxylmethyltetronic acid, with involvement of the cytochrome P450 monooxygenase claJ (PubMed:30811183). Spontaneous addition of the methide to these gamma-butyrolactones leads to peniphenone D and penilactone D, which undergo again stereospecific attacking by methide to give penilactones A and B (PubMed:30811183, PubMed:31860310).
  Evidence for the pathway: experimental (PMID:30811183)
Member: Terrestric acid biosynthesis cluster protein E, gene traE, UniProt A0A481WP37
  Function: Part of the tra gene cluster that produces terrestric acid (PubMed:30811183). The clavatol biosynthesis cluster cla and the terrestric acid cluster tra are both involved in the production of peniphenones and penilactones (PubMed:30811183). The non-reducing PKS claF is responsible for the formation of clavatol from successive condensations of 3 malonyl-CoA units, presumably with a simple acetyl-CoA starter unit, and 2 methylation steps (PubMed:30811183). The esterase claE probably collaborates with claF by catalyzing the hydrolysis of ACP-bound acyl intermediates to free the ACP from stalled intermediates (By similarity). The clavatol oxidase claD then converts clavatol to hydroxyclavatol (PubMed:30811183). Spontaneous dehydration of hydroxyclavatol leads to the accumulation of the highly active ortho-quinone methide (PubMed:30811183, PubMed:31860310). On the other hand, the PKS-NRPS hybrid traA is involved in the formation of crustosic acid, with the help of traB and traD (PubMed:30811183). The polyketide synthase module (PKS) of traA is responsible for the synthesis of the polyketide backbone via the condensation of an acetyl-CoA starter unit with 3 malonyl-CoA units (PubMed:30811183). The downstream nonribosomal peptide synthetase (NRPS) module then amidates the carboxyl end of the polyketide with L-malic acid (PubMed:30811183). Because traA lacks a designated enoylreductase (ER) domain, the required activity is provided the enoyl reductase traG (By similarity). Crustosic acid undergoes decarboxylation and isomerization to the terrestric acid, catalyzed by the 2-oxoglutarate-dependent dioxygenase traH (PubMed:30811183). Both acids are further converted to the 2 gamma-butyrolactones (R)-5-methyltetronic acid and (S)-5-carboxylmethyltetronic acid, with involvement of the cytochrome P450 monooxygenase claJ (PubMed:30811183). Spontaneous addition of the methide to these gamma-butyrolactones leads to peniphenone D and penilactone D, which undergo again stereospecific attacking by methide to give penilactones A and B (PubMed:30811183, PubMed:31860310). TraE does not seem to be involved in the biosynthesis of peniphenones and penilactones in the conditions used to study its function (PubMed:30811183).
  Evidence for the pathway: curator inference (PMID:30811183)
Member: Trans-enoyl reductase traG, gene traG, UniProt A0A481WQL4, EC 1.-.-.-
  Function: Trans-enoyl reductase; part of the tra gene cluster that produces terrestric acid (PubMed:30811183). The clavatol biosynthesis cluster cla and the terrestric acid cluster tra are both involved in the production of peniphenones and penilactones (PubMed:30811183). The non-reducing PKS claF is responsible for the formation of clavatol from successive condensations of 3 malonyl-CoA units, presumably with a simple acetyl-CoA starter unit, and 2 methylation steps (PubMed:30811183). The esterase claE probably collaborates with claF by catalyzing the hydrolysis of ACP-bound acyl intermediates to free the ACP from stalled intermediates (By similarity). The clavatol oxidase claD then converts clavatol to hydroxyclavatol (PubMed:30811183). Spontaneous dehydration of hydroxyclavatol leads to the accumulation of the highly active ortho-quinone methide (PubMed:30811183, PubMed:31860310). On the other hand, the PKS-NRPS hybrid traA is involved in the formation of crustosic acid, with the help of traB and traD (PubMed:30811183). The polyketide synthase module (PKS) of traA is responsible for the synthesis of the polyketide backbone via the condensation of an acetyl-CoA starter unit with 3 malonyl-CoA units (PubMed:30811183). The downstream nonribosomal peptide synthetase (NRPS) module then amidates the carboxyl end of the polyketide with L-malic acid (PubMed:30811183). Because traA lacks a designated enoylreductase (ER) domain, the required activity is provided the enoyl reductase traG (By similarity). Crustosic acid undergoes decarboxylation and isomerization to the terrestric acid, catalyzed by the 2-oxoglutarate-dependent dioxygenase traH (PubMed:30811183). Both acids are further converted to the 2 gamma-butyrolactones (R)-5-methyltetronic acid and (S)-5-carboxylmethyltetronic acid, with involvement of the cytochrome P450 monooxygenase claJ (PubMed:30811183). Spontaneous addition of the methide to these gamma-butyrolactones leads to peniphenone D and penilactone D, which undergo again stereospecific attacking by methide to give penilactones A and B (PubMed:30811183, PubMed:31860310).
  Evidence for the pathway: by similarity
Member: 2-oxoglutarate-dependent dioxygenase traH, gene traH, UniProt A0A481WQ18, EC 1.14.-.-
  Cofactors: Fe(2+)
  Function: 2-oxoglutarate-dependent dioxygenase; part of the tra gene cluster that produces terrestric acid (PubMed:30811183). The clavatol biosynthesis cluster cla and the terrestric acid cluster tra are both involved in the production of peniphenones and penilactones (PubMed:30811183). The non-reducing PKS claF is responsible for the formation of clavatol from successive condensations of 3 malonyl-CoA units, presumably with a simple acetyl-CoA starter unit, and 2 methylation steps (PubMed:30811183). The esterase claE probably collaborates with claF by catalyzing the hydrolysis of ACP-bound acyl intermediates to free the ACP from stalled intermediates (By similarity). The clavatol oxidase claD then converts clavatol to hydroxyclavatol (PubMed:30811183). Spontaneous dehydration of hydroxyclavatol leads to the accumulation of the highly active ortho-quinone methide (PubMed:30811183, PubMed:31860310). On the other hand, the PKS-NRPS hybrid traA is involved in the formation of crustosic acid, with the help of traB and traD (PubMed:30811183). The polyketide synthase module (PKS) of traA is responsible for the synthesis of the polyketide backbone via the condensation of an acetyl-CoA starter unit with 3 malonyl-CoA units (PubMed:30811183). The downstream nonribosomal peptide synthetase (NRPS) module then amidates the carboxyl end of the polyketide with L-malic acid (PubMed:30811183). Because traA lacks a designated enoylreductase (ER) domain, the required activity is provided the enoyl reductase traG (By similarity). Crustosic acid undergoes decarboxylation and isomerization to the terrestric acid, catalyzed by the 2-oxoglutarate-dependent dioxygenase traH (PubMed:30811183). Both acids are further converted to the 2 gamma-butyrolactones (R)-5-methyltetronic acid and (S)-5-carboxylmethyltetronic acid, with involvement of the cytochrome P450 monooxygenase claJ (PubMed:30811183). Spontaneous addition of the methide to these gamma-butyrolactones leads to peniphenone D and penilactone D, which undergo again stereospecific attacking by methide to give penilactones A and B (PubMed:30811183, PubMed:31860310).
  Evidence for the pathway: experimental (PMID:30811183)
Member: Highly reducing polyketide synthase xilA, gene xilA, UniProt A0A9P5GG56, EC 3.2.1.-
  Cofactors: pantetheine 4'-phosphate
  Function: Highly reducing polyketide synthase; part of the gene cluster that mediates the biosynthesis of the 6-methyl-2-pyrone derivative xylariolide D (PubMed:35628749). XilA produces the 5-alkyl-6-methyl-2-pyrone backbone called prexylariolide D via sequential condensations of 4 malonyl-CoA units with one acetyl-CoA starter unit (PubMed:35628749). During the biosynthesis, the linear polyketide chain is branched by the addition of an acetyl unit as the origin of the methyl group at the 2-pyrone ring (PubMed:35628749). Prexylariolide D is then hydroxylated at the side chain by xilC to form the final product, xylariolide D (PubMed:35628749).
  Evidence for the pathway: experimental (PMID:35628749)
Member: Cytochrome P450 monooxygenase xilC, gene xilC, UniProt A0A9P5GH02, EC 1.-.-.-
  Cofactors: heme
  Function: Cytochrome P450 monooxygenase; part of the gene cluster that mediates the biosynthesis of the 6-methyl-2-pyrone derivative xylariolide D (PubMed:35628749). XilC hydroxylates the 5-alkyl-6-methyl-2-pyrone backbone called prexylariolide D, produced by the highly reducing polyketide synthase xilA, on its side chain to form xylariolide D (PubMed:35628749).
  Evidence for the pathway: experimental (PMID:35628749)
